Reduced-nitrogenase-reductases (cpd28087) in ModelSEED biochemistry

MetaCyc Reduced-nitrogenase-reductases

Formed in:
- Oxidized-nitrogenase-reductases + 8 Reduced-ferredoxins <=> 8 Oxidized-ferredoxins + Reduced-nitrogenase-reductases (rxn19697)
Consumed in:
- 16 ATP + Oxidized-nitrogen-reductases + Reduced-nitrogenase-reductases <=> 16 ADP + 16 Phosphate + Oxidized-nitrogenase-reductases + Reduced-nitrogen-reductases (rxn19699)